Possible Homo sapiens genes, matched automatically to the figure's text: INS, UCHL1, USP21, USP26, USP7, USP29, USP38, USP2, MAPT, SNCA, CASP9, STX1A, BTRC, UBL3, PACRG, CASP3, ARIH2, SNCAIP, GPR37, UBE2C, UBAP1, ARIH1, CASP1, UBE2J1, PARK7

Caption: Parkinson's disease (PD)-related gene pathway in response to MG132 (A), methylmercury (MeHg, B), and cadmium (Cd, C) in MEF cells. PD pathway was modified from KEGG in GenMAPP program. Differential gene expression was based on treatment versus control expression change (1.5-fold and p ≤ 0.05, t-test). All the treatments upregulate the deubiquitination enzyme gene Uchl1 and downregulated Ube2c and 270084L22Rik genes. Cd induced significant upregulation of Snca gene, which produce α-synclein protein, Sncaip, and MAPT genes.
Paper: A System-Based Comparison of Gene Expression Reveals Alterations in Oxidative Stress, Disruption of Ubiquitin-Proteasome System and Altered Cell Cycle Regulation after Exposure to Cadmium and Methylmercury in Mouse Embryonic Fibroblast. Xiaozhong Yu, et al. Toxicol Sci. 2010 Apr;114(2):356-377. PMC2840217, F9
Pathway figure: Parkinson's disease (PD)-related gene pathway in response to MG132, methylmercury (MeHg), and cadmium (Cd) in MEF cells
